Possible Homo sapiens genes, matched automatically to the figure's text: FABP1, APOB, TG, FAS, SCD, ADIPOQ

Caption: The molecular mechanisms contributing to liver steatosis following hepatitis B virus infection. Hepatitis B virus (HBV) infection can induce the accumulation of lipids via three different regulatory mechanisms, including elevated expression of FABP1, up-regulation of LXR, SREBP1 and PPARγ and increased expression of GnT-III. On the one hand, up-regulation of FABP1 would increase fatty acid binding and transport. On the other hand, induction of LXR-mediated SREBP1 and PPARγ would result in increased transcriptional activity of hepatic lipogenic genes (FAS, SCD, ACC) and adipogenic genes (adipoQ, adipsin, AP2). In addition, elevation of GnT-III would cause glycosylation and dysfunction of apoB, finally leading to reduced secretion of VLDL (containing apoB, CHO and TG). LFA: Long-chain fatty acids; FABP1: Fatty acid binding protein 1; FAS: Fatty acid synthase; SCD: Stearoyl-CoA desaturase; ACC: Acetyl-CoA carboxylase; adipoQ: Adiponectin; AP2: aP2/adipose fatty acid–binding protein; apoB: Apolipoprotein B; GnT-III: N-Acetylglucosaminyltransferase III; CHO: Cholesterol; TG: Triglyceride; VLDL: Very low density lipoproteins.
Paper: Impact of hepatitis B virus infection on hepatic metabolic signaling pathway. Yi-Xian Shi, et al. World J Gastroenterol. 2016 Sep 28;22(36):8161-8167. PMC5037084, Figure 1
Pathway figure: Molecular mechanisms contributing to liver steatosis following hepatitis B virus infection
